# Lymphoma
Type: phenotype
Organism: Homo sapiens
Identifier: SIGNOR-PH14

Curated causal relations that act on it:
1. LTBR (Tumor necrosis factor receptor superfamily member 3) up-regulates Lymphoma (phenotype) (indirect).
  Evidence (PMID 17633025; Homo sapiens): The lymphotoxin-beta receptor (ltbetar, tnfrsf3) signaling pathway activates gene transcription programs and cell death important in immune development and host defense.
2. TNFRSF13C (Tumor necrosis factor receptor superfamily member 13C) up-regulates Lymphoma (phenotype) (indirect).
  Evidence (PMID 24432023; Homo sapiens, B-lymphocyte): Non-canonical nf-kb signaling initiated by baff influences b cell biology at multiple junctures.